Cdk4 (cyclin-dependent kinase 4)
Rattus norvegicus, PhosphoSitePlus kinase-substrate dataset

Notation: residue and position, then seven residues on each side, with modifiable residues in lower case

Substrates (1):
- Rb1 (RB transcriptional corepressor 1): S787 sPYKFSSsPLRIPGG in Rb_C (in vivo, human kinase)
